Reaction: N(6)-acetyl-L-lysyl-[histone] (MNXM1090298) + CoA (MNXM727276) = L-lysyl-[histone] (MNXM1091322) + acetyl-CoA (MNXM1104266)
Not balanced or not checked.
Compounds:
- N(6)-acetyl-L-lysyl-[histone] (MNXM1090298; rheaG:11338)
- CoA (MNXM727276; chebi:57287), C21H32N7O16P3S, charge -4, SMILES CC(C)(COP(=O)([O-])OP(=O)([O-])OC[C@H]1O[C@@H](N2C=NC3=C2N=CN=C3N)[C@H](O)[C@@H]1OP(=O)([O-])[O-])[C@@H](O)C(=O)NCCC(=O)NCCS
- L-lysyl-[histone] (MNXM1091322; rheaG:9845)
- acetyl-CoA (MNXM1104266; chebi:57288), C23H34N7O17P3S, charge -4, SMILES CC(=O)SCCNC(=O)CCNC(=O)[C@H](O)C(C)(C)COP(=O)([O-])OP(=O)([O-])OC[C@H]1O[C@@H](N2C=NC3=C2N=CN=C3N)[C@H](O)[C@@H]1OP(=O)([O-])[O-]

The same reaction in each source database:
- Rhea: L-lysyl-[histone] + acetyl-CoA = N(6)-acetyl-L-lysyl-[histone] + CoA + H(+)

Names: histone acetyltransferase
EC numbers: 2.3.1.48 (histone acetyltransferase)
Source identifiers: Rhea 21992
MetaNetX MNXR166181
